Organism: Vibrio parahaemolyticus serotype O3:K6 (strain RIMD 2210633)

Member: Galactokinase, gene galK (VP2398), UniProt Q87M60, EC 2.7.1.6
  alpha-D-galactose + ATP = alpha-D-galactose 1-phosphate + ADP + H(+) [RHEA:13553]
  Location: Cytoplasm
  Function: Catalyzes the transfer of the gamma-phosphate of ATP to D-galactose to form alpha-D-galactose-1-phosphate (Gal-1-P).
  Evidence for the pathway: by sequence model

Pathway: galactose metabolism (carbohydrate metabolism) in Vibrio parahaemolyticus serotype O3:K6 (strain RIMD 2210633).
